Edoxaban Action Pathway (SMP0126436)

Organism: Homo sapiens
Category: Metabolite Pathway / Drug Action

Summary:
Edoxaban is a novel oral anticoagulant, used to prevent or reduce the risk of stroke and systemic embolism specifically used for patients who have nonvalvular atrial fibrillation. Edoxaban is administered orally, it can be taken with or without food. It selectively inhibits factor Xa so the cleavage of prothrombin to thrombin is inhibited. Without thrombin, the conversion of fibrinogen to fibrin cannot occur and stops the clotting cascade from proceeding. Metabolized minimally by hydrolysis in the liver and primarily eliminated through the urine. Edoxaban increases the risk of major bleeding such as intracranial hemorrhage and gastrointestinal bleeding. Edoxaban should not be co-administered with other anti-coagulants, anti-platelets, or thrombolytics as it increases the risk of bleeding. Due to the anticoagulant properties herbs and supplements with anticoagulant and antiplatelet activity should be avoided this includes garlic, ginger, bilberry, danshen, piracetam and ginkgo biloba.

Proteins:
Coagulation factor VII (F7, P08709); Tissue factor (F3, P13726); Coagulation factor IX (F9, P00740); Prothrombin (F2, P00734); Coagulation factor VIII (F8, P00451); Coagulation factor V (F5, P12259); Coagulation factor X (F10, P00742); Plasminogen (PLG, P00747)

Compounds and other labels in the diagram:
Calcium

References:
PMID 25792448, PMID 20081065, PMID 18096568, PMID 6688357, PMID 2990550, PMID 14702039, PMID 2318848, PMID 3030813, PMID 14574404, PMID 6959130